MNXR180924: photosystem II (red light-activated)

Reaction: 4 Photon (659 to 684 nm, red) + 2 oxidized plastoquinone + 2 H2O = O2 (Dummy metabolite to resolve Type IV path) + 2 reduced plastoquinone
Not balanced or not checked.
Compounds:
- Photon (659 to 684 nm, red) (MNXM145690; biggM:photon673)
- oxidized plastoquinone (MNXM588579; seedM:cpd30517)
- H2O (WATER; mnx:WATER), H2O, charge 0, SMILES [H]O[H]
- O2 (Dummy metabolite to resolve Type IV path) (MNXM147527; biggM:o2D)
- reduced plastoquinone (MNXM681088; seedM:cpd30519)

The same reaction in each source database:
- ModelSEED rxn35368 (photosystem II (red light-activated); R_PSIIred): 2 H2O + 4 photon (659 to 684 nm, red) + 2 oxidized plastoquinone = O2 (Dummy metabolite to resolve Type IV path) + 2 reduced plastoquinone
